One subsystem of iECP_1309, a genome-scale metabolic model of Escherichia coli 536: 10 reactions and 9 genes.

1. Phosphoribosylpyrophosphate synthetase, EC 2.7.6.1
   ATP + Alpha-D-Ribose 5-phosphate ⇌ AMP + H+ + 5-Phospho-alpha-D-ribose 1-diphosphate  (cytosol)
   Genes: ECP_1255

2. ATP phosphoribosyltransferase, EC 2.4.2.17
   ATP + 5-Phospho-alpha-D-ribose 1-diphosphate → Diphosphate + 1-(5-Phosphoribosyl)-ATP  (cytosol)
   Genes: ECP_2062

3. Phosphoribosyl-ATP pyrophosphatase, EC 3.6.1.31
   H2O + 1-(5-Phosphoribosyl)-ATP → H+ + Diphosphate + 1-(5-Phosphoribosyl)-AMP  (cytosol)
   Genes: ECP_2069

4. Phosphoribosyl-AMP cyclohydrolase, EC 3.5.4.19
   H2O + 1-(5-Phosphoribosyl)-AMP → 1-(5-Phosphoribosyl)-5-[(5-phosphoribosylamino)methylideneamino]imidazole-4-carboxamide  (cytosol)
   Genes: ECP_2069

5. 1-(5-phosphoribosyl)-5-[(5-phosphoribosylamino)methylideneamino)imidazole-4-carboxamide isomerase, EC 5.3.1.16
   1-(5-Phosphoribosyl)-5-[(5-phosphoribosylamino)methylideneamino]imidazole-4-carboxamide ⇌ 5-[(5-phospho-1-deoxyribulos-1-ylamino)methylideneamino]-1-(5-phosphoribosyl)imidazole-4-carboxamide  (cytosol)
   Genes: ECP_2067

6. Imidazole-glycerol-3-phosphate synthase, EC 4.1.3.-, 2.4.2.-
   L-Glutamine + 5-[(5-phospho-1-deoxyribulos-1-ylamino)methylideneamino]-1-(5-phosphoribosyl)imidazole-4-carboxamide → 5-Amino-1-(5-Phospho-D-ribosyl)imidazole-4-carboxamide + D-erythro-1-(Imidazol-4-yl)glycerol 3-phosphate + L-Glutamate + H+  (cytosol)
   Genes: ECP_2066 and ECP_2068

7. Imidazoleglycerol-phosphate dehydratase, EC 4.2.1.19
   D-erythro-1-(Imidazol-4-yl)glycerol 3-phosphate → H2O + 3-(Imidazol-4-yl)-2-oxopropyl phosphate  (cytosol)
   Genes: ECP_2065

8. Histidinol-phosphate transaminase, EC 2.6.1.9
   L-Glutamate + 3-(Imidazol-4-yl)-2-oxopropyl phosphate → 2-Oxoglutarate + L-Histidinol phosphate  (cytosol)
   Genes: ECP_2064

9. Histidinol-phosphatase, EC 3.1.3.15
   H2O + L-Histidinol phosphate → L-Histidinol + Phosphate  (cytosol)
   Genes: ECP_2065

10. Histidinol dehydrogenase, EC 1.1.1.23
   H2O + L-Histidinol + 2 Nicotinamide adenine dinucleotide → 3 H+ + L-Histidine + 2 Nicotinamide adenine dinucleotide - reduced  (cytosol)
   Genes: ECP_2063

Genes: ECP_2062, ECP_2063, ECP_2065, ECP_2066, ECP_2068, ECP_2064, ECP_1255, ECP_2069, ECP_2067

Subsystem: Histidine Metabolism